MNXR187375: reaction in the MetaNetX namespace

Reaction: succinyl-CoA + propanoyl-CoA = CoA + 5-carboxy-2-methyl-3-oxopentanoyl-CoA
Mass and charge balanced.
EC numbers: 2.3.1

The same reaction in each source database:
- MetaCyc RXN-19805: succinyl-CoA + propanoyl-CoA <= 5-carboxy-2-methyl-3-oxopentanoyl-CoA + coenzyme A
- ModelSEED rxn47297: Succinyl-CoA + Propionyl-CoA = CoA + 5-carboxy-2-methyl-3-oxopentanoyl-CoA
